Regulon: Rex regulon
Species: Thermotoga maritima MSB8
Database: RegPrecise 3
Biological process: Energy metabolism
Effector: NADH
Regulator family: Rex
Regulator locus tag: TM0169
Regulog: Rex - Thermotogales
Regulator type: Transcription factor
Regulation mode: repressor
Size: 39 genes in 12 operons
Method: comparative genomics reconstruction; positions are relative to the first gene's start codon

Regulated operons:
- TM1586-gckA. Site: GAGTAAAATATTTCACAA at -177 (score 4.9). Genes: TM1586: Putative oxidoreductase, COG0778; gckA (TM1585): D-glycerate 2-kinase (EC 2.7.1.-), GK-II family.
- gldA. Site: TCGTGAAAAATTTAACAA at -52 (score 5.5). Genes: gldA (TM0423): Glycerol dehydrogenase (EC 1.1.1.6).
- sat-hpr. Site: TAGTTAAAAAAATAACAA at -47 (score 5.1). Genes: sat (TM1400): Serine aminotransferase (EC 2.6.5.1); hpr (TM1401): Hydroxypyruvate reductase (EC 1.1.1.81).
- TM0983-TM0982-TM0981-TM0980-TM0979. Site: TTGAGATTTTTTTCACAA at -41 (score 5.1). Genes: TM0983: conserved hypothetical protein, SirA family; TM0982: protein of unknown function DUF395 YeeE/YedE; TM0981: DsrE family protein; TM0980: uncharacterized protein involved in the oxidation of intracellular sulfur-like protein; TM0979: DsrH family protein.
- hycD. Site: TTGAGAAATTTATCACAA at 24 (score 5.3). Genes: hycD (TM0201): NAD-reducing Fe-hydrogenase, subunit HycD (EC 1.12.7.2).
- dnaX-TM0687-gap-pgk. Site: TaGTtAtttTTTTCACgA at -104 (score 5.1). Genes: dnaX (TM0686): DNA polymerase III subunits gamma and tau; TM0687: conserved probable DNA binding protein, similar to YbaB family; gap (TM0688): NAD-dependent glyceraldehyde-3-phosphate dehydrogenase (EC 1.2.1.12); pgk (TM0689): Phosphoglycerate kinase (EC 2.7.2.3).
- noxE. Site: TCGTGAAAAATTTCTCTT at -32 (score 5). Genes: noxE (TM0379): NADH oxidase (EC 1.6.99.3).
- cas6-TM1813-csx1-cas10-csm2-csm3-csm4-csm5-TM1806. Site: ATGATAAAATTATCACAA at -40 (score 4.9). Genes: cas6 (TM1814): CRISPR/Cas system-associated RAMP superfamily protein Cas6; TM1813: hypothetical protein; csx1 (TM1812): CRISPR/Cas system-associated protein Csx1; cas10 (TM1811): CRISPR/Cas system-associated protein Cas10; csm2 (TM1810): CRISPR/Cas system-associated protein Csm2; csm3 (TM1809): CRISPR/Cas system-associated RAMP superfamily protein Csm3; csm4 (TM1808): CRISPR/Cas system-associated RAMP superfamily protein Csm4; csm5 (TM1807): CRISPR/Cas system-associated RAMP superfamily protein Csm5; TM1806: hypothetical protein.
- TM0179. Site: TTGTTATAATAGTAACAA at -30 (score 4.6). Genes: TM0179: hypothetical protein.
- TM1420-TM1421-TM1421-TM1423-hydC-hydB-hydA-rex1. Site: TaGTGAAAAaTaTaACgt at -45 (score 5). Genes: TM1420: Fe-hydrogenase, thioredoxin subunit, 2Fe-2S cluster binding protein; TM1421: Fe-hydrogenase, 2Fe-2S iron-sulfur cluster binding protein; TM1421 (TM1422): Fe-hydrogenase, 2Fe-2S iron-sulfur cluster binding protein; TM1423: predicted protein serine/threonine phosphatase; hydC (TM1424): Fe-hydrogenase, gamma subunit, FeS cluster containing; hydB (TM1425): Fe-hydrogenase, beta subunit, FeS cluster, FMN, NAD(P)H dehydrogenase activity; hydA (TM1426): Fe-hydrogenase, alpha subunit, FeS cluster, hydrogenase activity; rex1 (TM1427): Redox sensitive transcriptional regulator paralog, Rex family.
- hycF. Site: TTGTGAAATTTTTGACGA at -499 (score 5.3). Genes: hycF (TM0228): NAD-reducing Fe-hydrogenase, subunit HycF (EC 1.12.7.2).
- hycA-hycB-hycC-TM0009. Sites: aTGTGAAAAaaaTatCAg at -27 (score 4.3); TTGTGAAAAaaTTCcCgA at -2 (score 5). Genes: hycA (TM0012): NAD-reducing Fe-hydrogenase, subunit HycA (EC 1.12.7.2); hycB (TM0011): NAD-reducing Fe-hydrogenase, subunit HycB (EC 1.12.7.2); hycC (TM0010): NAD-reducing Fe-hydrogenase, subunit HycC (EC 1.12.7.2); TM0009: rubrerythrin.
